A KEGG ortholog group

Reactions catalysed
8 (S)-Methylmalonyl-CoA + Palmitoyl-[(hydroxy)phthioceranic acid synthase] + 16 NADPH + 16 H+ <=> 8 CoA + C40-Phthioceranyl-[(hydroxy)phthioceranic acid synthase] + 16 NADP+ + 8 CO2 + 8 H2O (R12380)
7 (S)-Methylmalonyl-CoA + Palmitoyl-[(hydroxy)phthioceranic acid synthase] + 14 NADPH + 14 H+ <=> 7 CO2 + C37-Phthioceranyl-[(hydroxy)phthioceranic acid synthase] + 14 NADP+ + 7 CoA + 7 H2O (R12381)

Functional classification
KEGG Orthology (KO) > Brite Hierarchies > Protein families: metabolism > Lipid biosynthesis proteins
Enzymes > 2. Transferases > 2.3  Acyltransferases > 2.3.1  Transferring groups other than aminoacyl groups > 2.3.1.287  this ortholog
Lipid biosynthesis proteins > Polyketide synthase > Modular PKS

The ortholog described above: phthioceranic/hydroxyphthioceranic acid synthase
KEGG ortholog K12431
Symbol: pks2
EC: 2.3.1.287

Genes in model organisms
Mycobacterium tuberculosis H37Rv: pks2

Cross-references
COG: COG3321

References
Sirakova TD et al. The Mycobacterium tuberculosis pks2 gene encodes the synthase for the hepta- and octamethyl-branched fatty acids required for sulfolipid synthesis. J Biol Chem 276:16833-9 (2001) doi:10.1074/jbc.M011468200
